YrdG regulon
Escherichia coli K-12 MG1655, RegulonDB 14.5

Encoded by: yrdG
Regulator type: small RNA
Targets: 1 genes (0 activated, 1 repressed, 0 both)

Regulated transcription units and genes:
- mscL: mscL, large conductance mechanosensitive channel
    repressor; weak evidence (inferred from direct assay). PMID 37012050
